The leptin/melanocortin pathway
Rare Genetic Forms of Obesity: Clinical Approach and Current Treatments in 2016. Hélène Huvenne, et al. Obes Facts. 2016 Jun;9(3):158-173. PMC5644891, F1

The leptin/melanocortin pathway. POMC neurons in the arcuate nucleus are activated by leptin and produce the α-melanocyte stimulating hormone (α-MSH), which then activates the MC4R receptor in the paraventricular nucleus resulting in a satiety signal. A separate group of neurons expressing NPY and AGRP produce molecules that act as potent inhibitors of MC4R signaling. The downstream roles of SIM1, BDNF, and TKRB are currently being explored. AGRP = agouti-related protein; BDNF = brain-derived neurotropic factor; LEPR = leptin receptor; NPY = neuropeptide Y; POMC = proopiomelanocortin; SIM1 = single-minded 1; TRKB = tyrosine kinase receptor.

Text mining of the figure suggests these Homo sapiens genes: SIM1, BDNF, MC4R, AGRP, NPY, POMC, LEPR
